Transcription factor: NFIB (nuclear factor I B)
Species: Homo sapiens
Database: TRRUST v2
Content: regulatory links found by sentence-based text mining and checked by hand

Activated targets (2):
- MBP (myelin basic protein): PMID 1699939
- CDKN1A (cyclin dependent kinase inhibitor 1A): PMID 17130157

Targets, direction not stated (1):
- WFDC2 (WAP four-disulfide core domain 2): PMID 17511965
